Organism: Mus musculus

Components:
- Mnat1 (CDK-activating kinase assembly factor MAT1, UniProt P51949)
- Cdk7 (Cyclin-dependent kinase 7, UniProt Q03147)
- Ccnh (Cyclin-H, UniProt Q61458)

EC: 2.7.11.22, 2.7.11.23
Rhea reactions: Rhea 46608, Rhea 17989, Rhea 10216
Evidence: biological system reconstruction evidence based on orthology evidence used in manual assertion (ECO:0005544)

Complex: Cyclin-dependent protein kinase-activating kinase complex
Complex Portal accession: CPX-3268
Also called: CDK-activating kinase complex; CAK complex

Cyclin-dependent kinase (CDK) activation minimally depends on two events: binding to a cyclin and phosphorylation of a conserved Thr residue in the activation (T) loop. CAK activates the cyclin-associated kinases CDK1 (P11440), CDK2 (P97377), CDK4 (P30285) and CDK6 Q64261) by threonine phosphorylation, thus regulating cell cycle progression. CAK activity is itself regulated throughout the cell cycle by T-loop phosphorylation of CDK7 on Thr-170. Phosphorylation of Ser-164 during mitosis inactivates the enzyme. In the transcription cycle, CAK serine phosphorylates the carboxyl-terminal domain (CTD) of RNA polymerase II (POLR2A, P08775) and other proteins, as part of the general transcription factor TFIIH. Phosphorylation of POLR2A in complex with DNA promotes transcription initiation by triggering dissociation from DNA. CAK also phosphorylates CDK9 (P-TEFb, Q99J95), which releases POLR2A from the promoter and and enables elongation of the transcripts.

Gene Ontology: cyclin-dependent protein kinase activity (GO:0097472); ATP binding (GO:0005524); cyclin-dependent protein kinase activating kinase holoenzyme complex (GO:0000307); regulation of G1/S transition of mitotic cell cycle (GO:2000045)